A compound

Properties
- Formula: C15H13NO3
- Exact mass: 255.0895
- Mol weight: 255.27

Name of this compound: Ketorolac
KEGG compound C07062

Comment
- Same as: D08104

Cross-references
- CAS: 74103-06-3
- PubChem: 9274
- ChEBI: 6129
- J-GLOBAL: J276.267F
